Reaction: auricolate (MNXM10753) = 12R-HODE (MNXM726808)
Not balanced or not checked.
Compounds:
- auricolate (MNXM10753; metacycM:CPD-12191), C22H39O3, charge -1, SMILES CC/C=C\CCC(O)C/C(C)=C(/C)CCCCCCCCCC(=O)[O-]
- 12R-HODE (MNXM726808; chebi:165769), C18H32O3, charge 0, SMILES CC/C=C\CC[C@@H](O)C/C=C\CCCCCCCC(=O)O

The same reaction in each source database:
- MetaCyc: densipolate = auricolate
- ModelSEED: densipolate = auricolate

Names: RXN-11235.c

Source identifiers: MetaCyc RXN-11235, ModelSEED rxn21508
MetaNetX MNXR116790
